MNXR138555: Phospholipase

Reaction: 1 acyl phosphoglycerol + R total 2 position = Phosphatidylglycerol(1-) + H2O
Not balanced or not checked.
Compounds:
- 1 acyl phosphoglycerol (MNXM164013; biggM:1glyc_cho)
- R total 2 position (MNXM739609; biggM:Rtotal2), CO2*, charge -1, SMILES [*]C(=O)[O-]
- Phosphatidylglycerol(1-) (MNXM725994; biggM:pglyc_cho), C8H12O10P*2, charge -1, SMILES [*]C(=O)OCC(COP(=O)([O-])OCC(O)CO)OC([*])=O
- H2O (WATER; mnx:WATER), H2O, charge 0, SMILES [H]O[H]

The same reaction in each source database:
- BiGG LPS4e_cho (Phospholipase): H+ + R total 2 position + 1 acyl phosphoglycerol = H2O H2O + Phosphatidylglycerol(1-)
